MNXR179931: Bc17

Reaction: C00064_biomass (MNXM496843) + a tRNAGln (MNXM71) = Gln-tRNA(Gln) (MNXM741207)
Not balanced or not checked.
Compounds:
- C00064_biomass (MNXM496843; seedM:cpd29884)
- a tRNAGln (MNXM71; metacycM:GLN-tRNAs), C28H34N11O21P3*, charge -3, SMILES [*]OP(=O)([O-])OC[C@H]1O[C@@H](N2C=CC(N)=NC2=O)[C@H](O)[C@@H]1OP(=O)([O-])OC[C@H]1O[C@@H](N2C=CC(N)=NC2=O)[C@H](O)[C@@H]1OP(=O)([O-])OC[C@H]1O[C@@H](N2C=NC3=C(N)N=CN=C32)[C@H](O)[C@@H]1O
- Gln-tRNA(Gln) (MNXM741207; seedM:cpd12060)

The same reaction in each source database:
- ModelSEED rxn31616 (Bc17): Gln-tRNA(Gln) = tRNA(Gln) + C00064_biomass
